An enzyme class
Reactions measured:
- NADP+ + 3alpha,7alpha,12alpha-Trihydroxy-5beta-cholanate <-> H+ + NADPH + 3alpha,7alpha-Dihydroxy-12-oxo-5beta-cholanate

EC 1.1.1.176, 12alpha-hydroxysteroid dehydrogenase (SABIO-RK enzyme)
Other names: 12alpha-hydroxysteroid:NADP+ 12-oxidoreductase; 12alpha-hydroxy steroid dehydrogenase; 12alpha-hydroxy steroid dehydrogenase; NAD+-dependent 12alpha-hydroxysteroid dehydrogenase; NADP+-12alpha-hydroxysteroid dehydrogenase
Class: Oxidoreductases > Acting on the CH-OH group of donors > With NAD(+) or NADP(+) as acceptor